Curated chemical-gene interactions, Comparative Toxicogenomics Database
Organism: Rattus norvegicus

The compound results in increased expression of protein:
- Cyp1a1, Cyp1b1, Gsta1, Gstm1 (PMID 18823965)
- Ephx1, UGT1A6 (PMID 21132492)
- Cyp1a2 (PMID 20833222)

The compound affects the expression of mRNA:
- Cyp1a1 (PMID 22643862)

Interactions in context:
- the compound inhibits the reaction [Benzo(a)pyrene results in increased expression of CYP1A1 mRNA] (PMID 22643862)

Compound: erucin (MeSH C073539)
